Ceramide phosphoethanolamine (t18:0)
====================================

SwissLipids class SLM:000399806.
Abbreviation: PE-Cer(t18:0)
Synonyms: N-acyl-4-hydroxysphinganine-1-phosphoethanolamine
Parent class: Ceramide phosphoethanolamine
Formula: C21H44N2O7PR
SMILES: CCCCCCCCCCCCCC[C@@H](O)[C@@H](O)[C@H](COP([O-])(=O)OCC[NH3+])NC([*])=O
ChEBI: CHEBI:78657
Lipid structures in the class: 85